Reaction class: C1b-C1c:*-O1a:C1a+C4a-C1a+C1b; C4a-C1b:*-*:C1b+O4a-C1c+O1a
KEGG reaction class RC00707 (atom-type changes at the reaction centre, the different atoms and the matched atoms)

[Substrate-product pairs]
Propanal / Propane-1,2-diol

[Reactions]
Propane-1,2-diol <=> Propanal + H2O (R02376)

[Pathways]
Propanoate metabolism (rn00640)
Metabolic pathways (rn01100)

[Orthologs]
propanediol dehydratase large subunit [EC:4.2.1.28] (K01699)
propanediol dehydratase medium subunit [EC:4.2.1.28] (K13919)
propanediol dehydratase small subunit [EC:4.2.1.28] (K13920)
